flt3 (ZFIN:ZDB-GENE-050114-4)
GO-CAM causal activity model. Organism: Danio rerio.

Annotated activities:
- flt3 acts causally upstream of or within myeloid cell development [mutant phenotype: PMID 24591202]
- flt3 acts causally upstream of or within macrophage differentiation [mutant phenotype: PMID 24591202]